Transcriptional and Proteomic Profiling of Aspergillus flavipes in Response to Sulfur Starvation
Transcriptional and Proteomic Profiling of Aspergillus flavipes in Response to Sulfur Starvation. Ashraf S. A. El-Sayed, et al. PLoS One. 2015;10(12):e0144304. PMC4669086, F4

This pathway highlights major enzymes involved in the metabolism of sulfur and sulfur amino acids [].
